Organism: Desulfovibrio desulfuricans (strain ATCC 27774 / DSM 6949 / MB)

Member: Formate--tetrahydrofolate ligase, gene fhs (Ddes_1296), UniProt B8J0C2, EC 6.3.4.3
  (6S)-5,6,7,8-tetrahydrofolate + formate + ATP = (6R)-10-formyltetrahydrofolate + ADP + phosphate [RHEA:20221]
  Evidence for the pathway: by sequence model
Member: Bifunctional protein FolD, gene folD (Ddes_2215), UniProt B8J466, EC 1.5.1.5, 3.5.4.9
  (6R)-5,10-methylene-5,6,7,8-tetrahydrofolate + NADP(+) = (6R)-5,10-methenyltetrahydrofolate + NADPH [RHEA:22812]
  (6R)-5,10-methenyltetrahydrofolate + H2O = (6R)-10-formyltetrahydrofolate + H(+) [RHEA:23700]
  Evidence for the pathway: by sequence model
Member: Serine hydroxymethyltransferase, gene glyA (Ddes_1617), UniProt B8J189, EC 2.1.2.1
  (6R)-5,10-methylene-5,6,7,8-tetrahydrofolate + glycine + H2O = (6S)-5,6,7,8-tetrahydrofolate + L-serine [RHEA:15481]
  Cofactors: pyridoxal 5'-phosphate
  Location: Cytoplasm
  Function: Catalyzes the reversible interconversion of serine and glycine with tetrahydrofolate (THF) serving as the one-carbon carrier. This reaction serves as the major source of one-carbon groups required for the biosynthesis of purines, thymidylate, methionine, and other important biomolecules. Also exhibits THF-independent aldolase activity toward beta-hydroxyamino acids, producing glycine and aldehydes, via a retro-aldol mechanism.
  Evidence for the pathway: by sequence model

Pathway: tetrahydrofolate interconversion (one-carbon metabolism) in Desulfovibrio desulfuricans (strain ATCC 27774 / DSM 6949 / MB).
